Signaling pathways activated by opioid receptor agonists in the enteric nervous system
Molecular Physiology of Enteric Opioid Receptors. James J. Galligan, et al. Am J Gastroenterol Suppl. 2014 Sep 10;2(1):17-21. PMC4426191, F1

Signaling pathways activated by opioid receptor agonists in the enteric nervous system. μ- and δ-opioid receptors couple to inhibition of adenylate cyclase via the inhibitory G-protein, Gi. These receptors also couple to activation of K+ channels and inhibition of Ca2+ channels via a Go-linked pathway. These mechanisms suppress enteric neuronal activity. κ-Opioid receptors link to inhibition of Ca2+ channels on enteric nerve terminals. This would inhibit neurotransmitter release. These pathways contribute to the constipating effects caused by opioid receptor agonists. cAMP, cyclic 3′,5′ adenosine monophosphate; PKA, protein kinase A.

Candidate Homo sapiens genes, from OCR of the figure and alias matching: PRKACG, PRKACA, PRKAR1B, PRKACB, PRKAR2A, PRKAR1A, PRKAR2B
